ERV25 (SGD:S000004473)
Organism: Saccharomyces cerevisiae S288C
Type: Gene Ontology causal activity model

Annotated activities:
- ERV25 has no recorded molecular function [GO_REF:0000015]
- ERV25 acts in endoplasmic reticulum to Golgi vesicle-mediated transport [PMID 18283113]
Other statements:
- ERV25 (located in COPII-coated ER to Golgi transport vesicle) [PMID 11157978]
- ERV25 (located in fungal-type vacuole) [PMID 26928762]